Kinase: PRKCI (protein kinase C iota)
Species: Homo sapiens
Database: PhosphoSitePlus kinase-substrate dataset
Notation: residue and position, then seven residues on each side, with modifiable residues in lower case

Substrates (29):
- YKT6 (YKT6 vesicular SNARE protein): S174 LDDLVsksEVLGtQS in Synaptobrevin (in vivo)
- LLGL1 (LLGL scribble cell polarity complex component 1): S663 LkKsLRQsFRRIRKs (in vivo and in vitro, mouse kinase)
- LLGL2 (LLGL scribble cell polarity complex component 2): S653 LkKsLRQsFRRMRRS (in vivo, mouse kinase)
- NFE2L2 (NFE2 like bZIP transcription factor 2): S40 SREVFDFsQRRkEYE (in vivo)
- KLF10 (KLF transcription factor 10): S384 GkTYFKssHLkAHTR (in vitro); T445 FMRSDHLtkHARRHL in zf-C2H2 (in vitro)
- GLI1 (GLI family zinc finger 1): S243 DCRWDGCsQEFDSQE (in vivo); T304 GEKPHKCtFEGCRKS in zf-C2H2 (in vivo)
- EP300 (EP300 lysine acetyltransferase): S89 SELLRSGsSPNLNMG (in vivo)
- SP1 (Sp1 transcription factor): S59 GGQEsQPsPLALLAA (in vivo)
- MARK2 (microtubule affinity regulating kinase 2): T596 rGVssRstFHAGQLR (in vivo)
- UBTF (upstream binding transcription factor): S412 EkPKRPVsAMFIFSE in HMG_box (in vivo and in vitro)
- BAD (BCL2 associated agonist of cell death): S99 PFrGrsRsAPPNLWA in Bcl-2_BAD (in vivo and in vitro); S75 EIRsRHssyPAGtED in Bcl-2_BAD (in vivo and in vitro); S118 GRELRRMsDEFVDsF in Bcl-2_BAD (in vivo and in vitro)
- PPP1R14C (protein phosphatase 1 regulatory inhibitor subunit 14C): T73 RHQQGKVtVkYDRKE in PP1_inhibitor (in vivo)
- MAPT (microtubule associated protein tau): S352 DFKDrVQskIGsLDN in Tubulin-binding (in vitro); S324 kVTskCGsLGNIHHk in Tubulin-binding (in vitro); S293 NVQskCGsKDNIkHV in Tubulin-binding (in vitro); S258 PDLkNVKskIGstEN in Tubulin-binding (in vitro)
- EZR (ezrin): T567 QGRDkyKtLRQIRQG in ERM_C (in vivo and in vitro)
- CDK7 (cyclin dependent kinase 7): T170 GsPNRAytHQVVtRW in Pkinase (in vivo and in vitro)
- PARD6A (par-6 family cell polarity regulator alpha): S345 RGDGSGFsL______ (in vivo)
- RPS6KB2 (ribosomal protein S6 kinase B2): S473 PPSGTKKsKRGRGRP (in vivo)
- PARD3 (par-3 family cell polarity regulator): S827 REGFGRQsMSEKRtK (in vitro)
- FBXW7 (F-box and WD repeat domain containing 7): S10 QELLSVGsKRRRTGG (in vivo); S18 KRRRTGGsLRGNPSs (in vivo)
- EZH2 (enhancer of zeste 2 polycomb repressive complex 2 subunit): T487 APAEDVDtPPRKKKR (in vitro); S690 KIRFANHsVNPNCyA in SET (in vitro); T345 LtAERIKtPPkRPGG (in vitro)
- CTTN (cortactin): S261 EKLQLHEsQkDyktG in HS1_rep (in vivo and in vitro)
- ELF3 (E74 like ETS transcription factor 3): S68 GEQPQFWsKTQVLDW in SAM_PNT (in vitro)
- MARK3 (microtubule affinity regulating kinase 3): T564 RGTASRStFHGQPRE (in vivo)
- DOC2B (double C2 domain beta): S34 IRPIKQIsDYFPRFP (in vivo and in vitro)
- AMOT (angiomotin): T750 DMEGRIKtLHAQIIE in Angiomotin_C (in vitro); T536 GSEDTRKtIsQLFAK (in vitro); S538 EDTRKtIsQLFAKNk (in vitro)
- VIM (vimentin): S34 srsyVttstrtysLG in Filament_head (in vivo); S39 ttstrtysLGsALrP in Filament_head (in vivo); S56 srsLyAssPGGVyAt in Filament_head (in vivo)
- ROCK1 (Rho associated coiled-coil containing protein kinase 1): T1334 AsPRtLstRstANQs (in vivo and in vitro); S1333 RAsPRtLstRstANQ (in vivo and in vitro); T1337 RtLstRstANQsFRK (in vivo and in vitro); T1024 IDRKKANtQDLRKKE (in vivo and in vitro); S1341 tRstANQsFRKVVKN (in vivo and in vitro)
- ECT2 (epithelial cell transforming 2): T359 YLYEKANtPELKksV (in vivo and in vitro)
- NUMB (NUMB endocytic adaptor protein): S295 sPFKRQLsLRINELP in NumbF (in vitro); S7 _MNKLRQsFRRKkDV (in vivo and in vitro); S276 EQLARQGsFrGFPAL in NumbF (in vitro)
